PRL-JAK-STAT signaling pathway
KEGG network element N00920, Homo sapiens
Type: Reference

Definition:
PRL -> PRLR -> JAK2 -> STAT5

Steps:
1. PRL activates PRLR.
2. PRLR activates JAK2.
3. JAK2 activates STAT5 (STAT5A, STAT5B).

Genes:
- PRL; prolactin (GeneID 5617)
- PRLR; prolactin receptor (GeneID 5618)
- JAK2; Janus kinase 2 (GeneID 3717)
- STAT5A; signal transducer and activator of transcription 5A (GeneID 6776)
- STAT5B; signal transducer and activator of transcription 5B (GeneID 6777)

Network maps:
- Hormone/cytokine signaling (nt06325)

Pathways:
- Prolactin signaling pathway (hsa04917)

References:
- Bernard V et al. New insights in prolactin: pathological implications. Nat Rev Endocrinol 11:265-75 (2015) doi:10.1038/nrendo.2015.36
- Binart N et al. Impact of prolactin receptor isoforms on reproduction. Trends Endocrinol Metab 21:362-8 (2010) doi:10.1016/j.tem.2010.01.008
- Bachelot A and Binart N. Reproductive role of prolactin. Reproduction 133:361-9 (2007) doi:10.1530/REP-06-0299
